Curated chemical-gene interactions, Comparative Toxicogenomics Database
Organism: Gallus gallus

The compound analog results in increased expression of mRNA:
- AREG, ATP12A, B3GNT7, CYP1A2, CYP1A4, FABP3, FGFBP1, KRT20, MGP, PAH, RGN, TGM2, TIPARP (PMID 26854739)
- ALAS1, CIDEC, CYP1A1, CYP3A5, HSD3B1, PDK4, TXN (PMID 25222814)

The compound analog results in decreased expression of mRNA:
- CYP24A1, FGF19, FRZB, IAPP, KLHDC8B (PMID 26854739)
- IGF1, LBFABP, SLCO1A2, THRSP (PMID 25222814)

Compound: tetradecabromodiphenoxybenzene (MeSH C582340)
